# ERBB4 mutation to GF-RTK-PI3K signaling pathway
KEGG network element N01877, Homo sapiens
Type: Variant

Definition:
NRG // ERBB4*

Steps:
1) NRG (NRG1, NRG2, NRG3, NRG4) has lost its interaction with ERBB4*.

Genes:
* NRG1; neuregulin 1 (GeneID 3084)
* NRG2; neuregulin 2 (GeneID 9542)
* NRG3; neuregulin 3 (GeneID 10718)
* NRG4; neuregulin 4 (GeneID 145957)
* ERBB4; erb-b2 receptor tyrosine kinase 4 (GeneID 2066)

Network maps:
* NRG-ERBB signaling (nt06543)

Pathways:
* ErbB signaling pathway (hsa04012)

Diseases:
* Amyotrophic lateral sclerosis (ALS) (H00058)

References:
* Mei L and Nave KA. Neuregulin-ERBB signaling in the nervous system and neuropsychiatric diseases. Neuron 83:27-49 (2014) doi:10.1016/j.neuron.2014.06.007
* Takahashi Y et al. ERBB4 mutations that disrupt the neuregulin-ErbB4 pathway cause amyotrophic lateral sclerosis type 19. Am J Hum Genet 93:900-5 (2013) doi:10.1016/j.ajhg.2013.09.008
